# LASS4, ceramide synthase 4 (Macaca mulatta)

Lipid-related gene in the LIPID MAPS Proteome Database (LMP014289). Gene ID 706728. UniProt F6V9L6.

Alternate names: ceramide synthase 4; LAG1 homolog, ceramide synthase 4;
Map Location: chromosome:19
Similarity: Contains TLC (TRAM/LAG1/CLN8) domain.
Subcellular Location: Nucleus
KEGG pathways: Ceramide biosynthesis; Metabolic pathways; Sphingolipid metabolism; Sphingosine biosynthesis
GO function: DNA binding (IEA); sphingosine N-acyltransferase activity (IEA)
GO process: ceramide biosynthetic process (IEA)
GO component: endoplasmic reticulum (IEA); integral component of membrane (IEA); nucleus (IEA)
Domains: Homeobox domain; Homeodomain-like; Longevity assurance, LAG1/LAC1; TRAM/LAG1/CLN8 homology domain